Curated chemical-gene interactions, Comparative Toxicogenomics Database
Organism: Danio rerio

Effects on cell and tissue processes:
- [[chromic chloride results in increased abundance of Chromium] which affects bile acid metabolic process] which results in decreased abundance of the compound, in Embryo, Nonmammalian (PMID 36727205)
- [[Potassium Dichromate results in increased abundance of Chromium] which affects bile acid metabolic process] which results in decreased abundance of the compound, in Embryo, Nonmammalian (PMID 36727205)

Compound: isoursodeoxycholic acid (MeSH C106883)
